CPD-17279 (cpd37238) in ModelSEED biochemistry

formula C18H25OR, charge 0; SMILES *C(=O)CCCCC#CC/C=C\C/C=C\C/C=C\CC

Synonyms: a (9Z,12Z,15Z)-octadeca-9,12,15-trien-6-ynoyl-containing glycerolipid; a [glycerolipid]-((9Z,12Z,15Z)-octadecatrien-6-ynoate; a [glycerolipid]-dicranin

MetaCyc CPD-17279; ChEBI 88244

Formed in:
- O2 + 2 H+ + 2 FERROCYTOCHROME-B5 + CPD-17278 <=> 2 H2O + 2 FERRICYTOCHROME-B5 + CPD-17279 (rxn42627, EC 1.14.19.38)
- O2 + 2 H+ + CPD-17278 + 2 Fe(II)-[cytochrome b5] <=> 2 H2O + CPD-17279 + 2 Fe(III)-[cytochrome b5] (rxn52304)